# Quinisocaine (INN)
KEGG drug D08462
Also called: Dimethisoquin

[Properties]
* Formula: C17H24N2O
* Exact mass: 272.1889
* Mol weight: 272.38

[Efficacy]
* Anesthetic (topical), Antipruritic

[Classification]
* Anatomical Therapeutic Chemical (ATC) classification > D DERMATOLOGICALS > D04 ANTIPRURITICS, INCL. ANTIHISTAMINES, ANESTHETICS, ETC. > D04A ANTIPRURITICS, INCL. ANTIHISTAMINES, ANESTHETICS, ETC. > D04AB Anesthetics for topical use > D04AB05 Quinisocaine

[Comment]
* ATC code: D04AB05
* Chemical structure group: DG00393

[Cross-references]
* CAS: 86-80-6
* PubChem: 96025148
* LigandBox: D08462
* NIKKAJI: J4.266H
